1-octadecanoyl-2-octanoyl-sn-glycero-3-phosphocholine + H2O = 1-octadecanoyl-sn-glycero-3-phosphocholine + octanoate + H(+)
Rhea reaction RHEA:54468

Participants:
- 1-octadecanoyl-2-octanoyl-sn-glycero-3-phosphocholine: CHEBI:138213; formula C34H68NO8P, charge 0; SMILES CCCCCCCCCCCCCCCCCC(=O)OC[C@H](COP(=O)([O-])OCC[N+](C)(C)C)OC(=O)CCCCCCC
- H2O [water]: CHEBI:15377; formula H2O, charge 0; SMILES O
- 1-octadecanoyl-sn-glycero-3-phosphocholine [1-stearoyl-sn-glycero-3-phosphocholine]: CHEBI:73858; formula C26H54NO7P, charge 0; SMILES CCCCCCCCCCCCCCCCCC(=O)OC[C@@H](O)COP(=O)([O-])OCC[N+](C)(C)C
- octanoate: CHEBI:25646; formula C8H15O2, charge -1; SMILES CCCCCCCC(=O)[O-]
- H(+) [hydron]: CHEBI:15378; formula H, charge 1; SMILES [H+]
Reaction SMILES (left to right): CCCCCCCCCCCCCCCCCC(=O)OC[C@H](COP(=O)([O-])OCC[N+](C)(C)C)OC(=O)CCCCCCC.[H]O[H]>>CCCCCCCCCCCCCCCCCC(=O)OC[C@@H](O)COP(=O)([O-])OCC[N+](C)(C)C.CCCCCCCC(=O)[O-].[H+]
Status: approved, chemically balanced.

Enzymes curated in Swiss-Prot (3 proteins, 3 organisms):
- Mus musculus (Mouse): Abhd3, Phospholipase ABHD3 (Q91ZH7; physiological direction left-to-right; experimental; PMID:21926997)
- Bos taurus (Bovine): ABHD3, Phospholipase ABHD3 (Q0VC00; physiological direction left-to-right; by similarity)
- Homo sapiens (Human): ABHD3, Phospholipase ABHD3 (Q8WU67; physiological direction left-to-right; by similarity)

Literature: PMID:21926997
